Organism: Arabidopsis thaliana
Source: iPTMnet
Note: the organism is that of the substrates

Substrates (acetylation sites) (2):
- ADA2A (ADA2 2A): K257 (UniProt); PMID 16603259
- ADA2B (ADA2 2B): K216 (UniProt); PMID 16603259

Enzyme: GCN5
